Reaction: 1-(methylsulfanyl)ribulose 5-phosphate = 5-(methylsulfanyl)-D-ribulose 1-phosphate
Mass and charge balanced.
Compounds:
- 1-(methylsulfanyl)ribulose 5-phosphate (MNXM338618; chebi:85606), C6H11O7PS, charge -2, SMILES CSCC(=O)[C@H](O)[C@H](O)COP(=O)([O-])[O-]
- 5-(methylsulfanyl)-D-ribulose 1-phosphate (MNXM737603; chebi:58548), C6H11O7PS, charge -2, SMILES CSC[C@@H](O)[C@@H](O)C(=O)COP(=O)([O-])[O-]

The same reaction in each source database:
- KEGG: S-Methyl-5-thio-D-ribulose 1-phosphate <=> S-Methyl-1-thio-D-ribulose 5-phosphate
- MetaCyc: S-methyl-5-thio-D-ribulose 1-phosphate <=> S-methyl-1-thioribulose 5-phosphate
- Rhea: 5-(methylsulfanyl)-D-ribulose 1-phosphate = 1-(methylsulfanyl)ribulose 5-phosphate

Names: S-methyl-5-thio-D-ribulose 1-phosphate 1,3-isomerase; S-methyl-5-thioribulose 1-phosphate isomerase
EC numbers: 5.3.3.23 (S-methyl-5-thioribulose 1-phosphate isomerase)
Source identifiers: KEGG R12719, MetaCyc RXN-21321, Rhea 57580
MetaNetX MNXR170948
